formaldehyde oxidation VI (H4MPT pathway)

Source: MetaCyc pathway diagram

Processes:
1. formaldehyde + THMPT => H2O + 5,10-methylene-tetrahydromethanopterin
2. 5,10-methylene-tetrahydromethanopterin + NAD(P)+ => 5,10-methenyltetrahydromethanopterin + NAD(P)H
   catalysed by: MtdB; MtdA
3. H2O + 5,10-methenyltetrahydromethanopterin <=> 5-formyl-tetrahydromethanopterin + H+
   catalysed by: Mch; Mch (needs or is activated by Mg2+) (inhibited by 10-formyl-tetrahydromethanopterin, Mn2+); Mch (needs or is activated by Na+)
4. 5-formyl-tetrahydromethanopterin + H2O => H+ + THMPT + formate
   catalysed by: formyltransferase/hydrolase complex (FhcD, FhcB, FhcC, FhcA) (needs or is activated by K+, Na+)

Identifier: PWY-1723
